A KEGG ortholog group

## Pathways
  Oxidative phosphorylation (map00190)
  Metabolic pathways (map01100)
  Thermogenesis (map04714)
  Alzheimer disease (map05010)
  Parkinson disease (map05012)
  Amyotrophic lateral sclerosis (map05014)
  Huntington disease (map05016)
  Prion disease (map05020)
  Pathways of neurodegeneration - multiple diseases (map05022)
  Chemical carcinogenesis - reactive oxygen species (map05208)
  Diabetic cardiomyopathy (map05415)

## Modules
  F-type ATPase, eukaryotes (M00158)

## Diseases
  Kearns-Sayre syndrome (H01355)

## Functional classification
  KEGG Orthology (KO) > Brite Hierarchies > Protein families: genetic information processing > Mitochondrial biogenesis
  Mitochondrial biogenesis > Mitochondrial DNA transcription, translation, and replication factors > Mitochondrial DNA-encoded proteins > F-type ATPase

This ortholog is F-type H+-transporting ATPase subunit 8.
KEGG ortholog K02125
Symbol: ATPeF08, MTATP8, ATP8

## Genes in model organisms
  Homo sapiens (human): MT-ATP8
  Mus musculus (house mouse): mt-Atp8
  Drosophila melanogaster (fruit fly): ATP8
  Saccharomyces cerevisiae (budding yeast): ATP8
  Rattus norvegicus (rat): mt-Atp8
  Danio rerio (zebrafish): mt-atp8
  Schizosaccharomyces pombe (fission yeast): atp8, ScpofMp08

## Cross-references
  TC: 3.A.2.1

## References
  Meyer B et al. Identification of two proteins associated with mammalian ATP synthase. Mol Cell Proteomics 6:1690-9 (2007) doi:10.1074/mcp.M700097-MCP200
